Automatic matches of the figure's words to Homo sapiens gene names (unchecked): RPL14, RPL24, GCSH, YWHAQ

Caption: The glycine, serine and threonine metabolic pathways of the five Pontibacillus strains (including P. yanchengensis Y32T, P. marinus BH030004T, P. chungwhensis BH030062T, P. halophilus JSM076056T, and P. litoralis JSM072002T) reconstructed by KEGG. The green box represents the enzyme shared by all five strains to synthesize glycine. The blue boxes denote the enzymes involved in betain synthesis, which were found in P. yanchengensis Y32T, P. chungwhensis BH030062T and P. marinus BH030004T. The pathway with pink boxes is found only by P. marinus BH030004T and is related to ectoine synthesis
Paper: High quality draft genome sequence of the moderately halophilic bacterium Pontibacillus yanchengensis Y32T and comparison among Pontibacillus genomes. Jing Huang, et al. Stand Genomic Sci. 2015;10:93. PMC4641356, Fig. 4
Pathway figure: The glycine, serine and threonine metabolic pathways of the five Pontibacillus strains (including P
